A human gene variant entry

Variations:
- mutations; OmimVar: 605206

Networks:
- Neuroactive ligand signaling (nt06544)

Diseases:
- Idiopathic generalized epilepsies (H00808)

This variant is HCN4 mutation.
KEGG variant 10021v1, Homo sapiens
Type: Loss of function
Gene: HCN4  potassium/sodium hyperpolarization-activated cyclic nucleotide-gated channel 4

References:
- Campostrini G et al. A Loss-of-Function HCN4 Mutation Associated With Familial Benign Myoclonic Epilepsy in Infancy Causes Increased Neuronal Excitability. Front Mol Neurosci 11:269 (2018) doi:10.3389/fnmol.2018.00269
